Possible Homo sapiens genes, matched automatically to the figure's text: FADS2, RAPSN, ELOVL2

Caption: ARA biosynthesis. ARA C20:4n-6 in humans is not synthesized de novo but from linoleic acid C18:2n-6. As linoleoyl-CoA C18:2n-6, this PUFA undergoes desaturation to γ-linolenoyl-CoA C18:3n-6 with FADS2/D6D. This fatty acyl-CoA is then converted to dihomo-γ-linolenoyl-CoA C20:3n-6 with ELOVL5 and, finally, to arachidonyl-CoA C20:4n-6 with FADS1/D5D. Dihomo-γ-linolenoyl-CoA C20:3n-6 can also be formed from linoleoyl-CoA via an alternative pathway. Linoleoyl-CoA C18:2n-6 first undergoes elongation with ELOVL5 and then desaturation with FADS2. The latter enzyme in this pathway exhibits Δ8-desaturase activity. ↑—higher expression of given enzymes in GBM tumor relative to healthy tissue.
Paper: Synthesis and Significance of Arachidonic Acid, a Substrate for Cyclooxygenases, Lipoxygenases, and Cytochrome P450 Pathways in the Tumorigenesis of Glioblastoma Multiforme, Including a Pan-Cancer Comparative Analysis. Jan Korbecki, et al. Cancers (Basel). 2023 Feb;15(3):946. PMC9913267, F1
Pathway figure: Synthesis and Significance of Arachidonic Acid, a Substrate for Cyclooxygenases, Lipoxygenases, and Cytochrome P450 Pathways in the Tumorigenesis of Glioblastoma Multiforme, Including a Pan-Cancer Comparative Analysis
